# Adenosyl cobinamide + ATP <=> Adenosyl cobinamide phosphate + ADP
KEGG reaction R05221

## Equation
Adenosyl cobinamide + ATP <=> Adenosyl cobinamide phosphate + ADP

## Compounds
- ATP (C00002, C10H16N5O13P3)
- ADP (C00008, C10H15N5O10P2)
- Adenosyl cobinamide (C06508, C58H84CoN16O11)
- Adenosyl cobinamide phosphate (C06509, C58H85CoN16O14P)

## Substrate-product pairs
- ATP / ADP (RC00002)
- Adenosyl cobinamide / Adenosyl cobinamide phosphate (RC00428)

## Pathways
- Porphyrin metabolism (map00860)
- Metabolic pathways (map01100)
- Biosynthesis of cofactors (map01240)

## Modules
- Cobalamin biosynthesis, cobyrinate a,c-diamide => cobalamin (M00122)

## Enzymes
- adenosylcobinamide kinase (EC 2.7.1.156)

## Orthologs
- adenosylcobinamide kinase / adenosylcobinamide-phosphate guanylyltransferase (cobP, cobU, K02231): E. coli cobU

## Cross-references
- RHEA: 15772
